MNXR111582: 5-deoxyleucocyanidin:NADP+ 4-oxidoreductase

Reaction: H(+) + fustin + NADPH = NADP(+) + Fisetinidol-4beta-ol
Mass and charge balanced.
Compounds:
- H(+) (MNXM1; mnx:PROTON), H, charge 1, SMILES [H+]
- fustin (MNXM737954; chebi:5202), C15H12O6, charge 0, SMILES O=C1C2=CC=C(O)C=C2O[C@H](C2=CC(O)=C(O)C=C2)[C@H]1O
- NADPH (MNXM738702; chebi:57783), C21H26N7O17P3, charge -4, SMILES NC(=O)C1=CN([C@@H]2O[C@H](COP(=O)([O-])OP(=O)([O-])OC[C@H]3O[C@@H](N4C=NC5=C4N=CN=C5N)[C@H](OP(=O)([O-])[O-])[C@@H]3O)[C@@H](O)[C@H]2O)C=CC1
- NADP(+) (MNXM5; chebi:58349), C21H25N7O17P3, charge -3, SMILES NC(=O)C1=CC=C[N+]([C@@H]2O[C@H](COP(=O)([O-])OP(=O)([O-])OC[C@H]3O[C@@H](N4C=NC5=C4N=CN=C5N)[C@H](OP(=O)([O-])[O-])[C@@H]3O)[C@@H](O)[C@H]2O)=C1
- Fisetinidol-4beta-ol (MNXM7358; chebi:5067), C15H14O6, charge 0, SMILES OC1=CC2=C(C=C1)[C@H](O)[C@H](O)[C@@H](C1=CC(O)=C(O)C=C1)O2
EC numbers: 1.1.1.219 (dihydroflavanol 4-reductase)

The same reaction in each source database:
- KEGG R07999 (5-deoxyleucocyanidin:NADP+ 4-oxidoreductase): Fisetinidol-4beta-ol + NADP+ <=> Fustin + NADPH + H+
- ModelSEED rxn07789 (5-deoxyleucocyanidin:NADP+ 4-oxidoreductase; R07999): NADP + Fisetinin-3,4-diol = NADPH + H+ + Fustin
